# TOX (thymocyte selection associated high mobility group box)

Organism: Homo sapiens
Source: CollecTRI
Content: signed transcription factor to target gene interactions collected from curated and text-mined resources

Targets with no sign in the literature, counted as activated by default (5):
- CRP (C-reactive protein): ExTRI; PMID 11952906
- CYP27A1 (cytochrome P450 family 27 subfamily A member 1): ExTRI; PMID 11849541, 13129945, 8861218
- NR0B1 (nuclear receptor subfamily 0 group B member 1): ExTRI; PMID 8961266
- OMP (olfactory marker protein): ExTRI; PMID 10632889, 11952906
- TOX (thymocyte selection associated high mobility group box): ExTRI; PMID 11029691
